# Bainbridge-Ropers syndrome
KEGG disease H02382
Category: Congenital malformation

Bainbridge-Ropers syndrome (BRPS) is a recently described developmental disorder caused by de novo truncating mutations in ASXL3 gene. Common emerging features include severe intellectual disability, speech impairment, autistic traits, distinct face, hypotonia, and significant feeding difficulties.

## Genes
ASXL3 (ASXL transcriptional regulator 3)

## Networks
Epigenetic regulation by Polycomb complexes (nt06523)

## Classification
Human diseases in ICD-11 classification > 20 Developmental anomalies > Multiple developmental anomalies or syndromes > LD2F  Syndromes with multiple structural anomalies, without predominant body system involvement
Pathway-based classification of diseases > Cellular process > nt06523  Epigenetic regulation by Polycomb complexes

## Cross-references
ICD-11: LD2F.1Y
MeSH: C000726367
OMIM: 615485

## References
Bainbridge MN et al. De novo truncating mutations in ASXL3 are associated with a novel clinical phenotype with similarities to Bohring-Opitz syndrome. Genome Med 5:11 (2013) doi:10.1186/gm415
Balasubramanian M et al. Delineating the phenotypic spectrum of Bainbridge-Ropers syndrome: 12 new patients with de novo, heterozygous, loss-of-function mutations in ASXL3 and review of published literature. J Med Genet 54:537-543 (2017) doi:10.1136/jmedgenet-2016-104360
